Organism: Rattus norvegicus
Assembly: Homodimer

Components:
- Pfkfb1 (6-phosphofructo-2-kinase/fructose-2,6-bisphosphatase 1, UniProt P07953), 2 copies

EC: 2.7.1.105, 3.1.3.46
Rhea reactions: RHEA:15653, RHEA:17289
Evidence: biological system reconstruction evidence based on orthology evidence used in manual assertion (ECO:0005544)
References: PMID 15581487

Complex: 6-phosphofructo-2-kinase/fructose-2,6-biphosphatase 1 complex
Complex Portal accession: CPX-2040
Also called: PFK-2:FDPase-2; 6PF-2-K:Fru-2,6-P2ASE liver isozyme; PF2K-Pase1 complex

Catalyzes the synthesis and degradation of fructose 2,6-bisphosphate, therefore required for both glycolysis and gluconeogenesis. Regulated in the long term at the transcriptional level but the acute response is controlled by the phosphorylation state of Ser-32 (By similarity).

Gene Ontology: gluconeogenesis (GO:0006094); 6-phosphofructo-2-kinase activity (GO:0003873); fructose-2,6-bisphosphate 2-phosphatase activity (GO:0004331); fructose 2,6-bisphosphate metabolic process (GO:0006003); glycolysis (GO:0006096); 6-phosphofructo-2-kinase/fructose-2,6-biphosphatase 1 complex (GO:0043540)